A compound

Properties
* Formula: C21H21O11
* Exact mass: 449.1084
* Mol weight: 449.38

Reactions
* Cyanidin <=> this compound (R07908, EC 2.4.1.-)
* this compound <=> Cyanidin 3,5-O-diglucoside (R07909, EC 2.4.1.-)

Pathways
* Anthocyanin biosynthesis (map00942)

Classification
* Lipids > PK  Polyketides > PK12 Flavonoids > PK1201 Anthocyanidins
* Phytochemical compounds > Flavonoids > Flavonoids > Anthocyanidins and anthocyanins
* Glycosides > O-glycosides > Anthocyanin glycosides > Glycosylated cyanidin
* Dietary phytochemicals [br08012.html] > Flavonoids

This compound is Cyanidin 5-O-glucoside.
KEGG compound C16298

Cross-references
* PubChem: 47205606
* NIKKAJI: J2.799.438E
